Pathway figure: Effective function of circular RNA in colorectal cancer
Paper: The effective function of circular RNA in colorectal cancer. Mandana Ameli-Mojarad, et al. Cancer Cell Int. 2021;21:496. PMC8447721, F1
Possible Homo sapiens genes, matched automatically to the figure's text: MIR338, CASP3, MIR214, ITCH, MIR17

Caption: (A) Circ0001313 was found to be the most significantly upregulated circular RNA in CRC. where it can sponge miR-338 and affect apoptosis radiosensitivity in CRC. (B) Circ-ITCH is overexpressed in colorectal cancer and it can develop proliferation by sponging miR7, miR214, miR17 via Wnt/ β-catenin pathway signaling
